# ETS1 (ETS proto-oncogene 1, transcription factor) (part 1 of 3)

Organism: Homo sapiens
Source: HTRIdb
Content: experimentally verified transcription factor binding to human genes, grouped by technique and paper

Chromatin Immunoprecipitation coupled with deep sequencing, PMID 20019798 (9733):
UPF3B, HLA-G, PIKFYVE, ABI1, DENND5A, DNAAF8, PMS2CL, GNE, ANAPC15, PHLDA1, GPR68, MYOF, SLC30A5, H4C5, GPR17, TUBA1A, PARP3, SPINK2, ARHGEF1, IKBKE, NUP210L, RAB3C, TNIP2, PPP3CB, LONP2,
NCK2, JRK, TERC, ZNF136, DNA2, ALKBH5, USP49, DGKZ, CHAF1B, DDX3X, QPCT, FUBP1, MIDEAS, GIMAP8, ALDH9A1, BBS10, OGG1, HASPIN, YARS2, RBAK, DPF1, STUM, HAUS8, LIF, GRAMD2B,
IFT22, ARK2C, RBM19, AZIN1, ARSK, RGS3, ICMT, DKC1, NUAK2, WDR24, ZNF527, ABHD2, UXT, ATG9B, SH3BGR, RAP1GAP2, CXCL2, ZFAND2A, STX1A, PPIH, EED, MFSD6, ATXN1L, PCSK4, ANKRD13A,
TOGARAM2, RPSA, APPBP2, GALNT7, TAF1, USP9X, OAS3, ABHD14A, LDLRAD4, EIF3H, ZMAT3, BCR, SEPHS1, PEPD, MSRA, TIPE2, DHX58, MCOLN1, PCMTD2, GSTK1, ETHE1, WSB1, GNG7, CHRM3, GPR160,
RPL10, AGAP2, MAP4K4, SIRT1, USP34, LIPT1, SPATC1L, PIP4P2, NEK8, SGO1, ZC3H8, HEXIM1, PPP5C, USP33, NUCKS1, CPEB4, ABT1, UGGT1, PDCD2, PRDM2, PIGU, H4C11, CEP78, GGPS1, KCNJ12,
BMP8B, INMT, ANKHD1, NCDN, ERO1B, CFAP97, CENPBD2P, FANCF, RBM4, LIMK1, LIMS1, DNAJA1, NUP160, ANP32A, CAPS2, HLTF, ZNF41, GSG1L, KRT10-AS1, PAFAH2, ANKRD33, DTD2, SMC2, SLAMF8, LOC100130872,
FHIP1A, TYSND1, GALNT6, THOC2, POLR1A, OR2V2, ENOSF1, A3GALT2, QRICH1, IFT172, PPID, KIF16B, AAK1, ECH1, SNPH, NME6, ME2, SLC25A33, CA12, MMADHC, MRPS14, THEMIS, RPL23, TMED9, CRACR2A,
PSKH1, SLC25A20, NEK6, BZW2, MRPS10, UNK, COPS9, CCNB1, MRPL54, RBM17, SAFB2, ADAMTS12, HYCC1, UBAC2, HSPBP1, RDH11, PSMA7, TSPYL5, SDHAP1, PSRC1, FICD, TEDC1, KCTD18, NKIRAS2, STAMBPL1,
BOLA1, PRNP, PTTG1IP, STX18, DOK2, LINC01600, ZBTB33, SLAMF1, KLC2, GPR180, PELI2, PNMA1, IFRD1, TPRG1, PTCD1, NUB1, C1D, MAP1S, DPY19L3, ZFP30, BSCL2, ENKUR, SLC6A18, GTF3C5, LINC01134,
ASCC2, ZDHHC7, CHD8, RPL32, CDC20, CD59, PSMG1, RBM8A, ECPAS, MED16, WDCP, TRAPPC11, RLF, ARHGAP45, PITRM1, CLPP, SIN3B, RPS6KA1, FAM227B, THOP1, TRNT1, FBXO21, HNRNPD, GOLPH3, CLCN5,
ZNF148, LRIG2, ZNF773, HIVEP2, INTS11, RAB27A, ADNP, HEMGN, MED26, GPR108, GMEB1, FAM219A, C2orf69, MAMSTR, TRAPPC3, CTNS, EIF4A2, FOSB, DHRS9, TBC1D10C, SCD, ZNF169, CES3, CWF19L2, GPR171,
TTC32, STK17B, LYRM4, FKBP3, TRIM27, NAA16, CFAP126, STX17, TASOR, SMCO4, GLRX, ZNF608, UTP3, ASH2L, ZNF778, CIT, ENTREP3, ZDHHC21, TMEM230, TARS2, CPNE8, RBMS3, UBE2MP1, CKAP2L, ABCA15P,
AOPEP, ATPAF2, PRL, MANBAL, RNF10, VAT1, HDAC8, ODC1, TRAF1, HDAC2, ZNF599, IRX4, MRPS5, KCTD20, ZNF575, SOS1, DNTT, PSMA2, AKAP1, GPN2, OSBPL3, KIF26A, MSL1, PHACTR4, PRR5L,
CLLU1, BLOC1S6, PRSS38, PPP1R3F, CEP250, DYNC2H1, IMPA1, YAP1, TRIM25, NFATC2IP, RPL10A, S100A11, COL6A3, NIFK, EPG5, PRDM8, PPFIA1, UFSP1, KNTC1, HMOX2, CLPTM1, PURA, MARS2, TTC39B, TTLL5,
PAGR1, LSM5, ELOF1, MED23, EML4, BMP10, KPNA1, REV1, PLLP, C8B, PRKCE, PHF8, SREK1IP1, ABHD16A, ST6GALNAC1, LSM14A, EFNA5, RHOH, MAN1B1, DYRK1A, BAZ2A, KDM3B, CD46, TERF2, ARC,
TPO, PSMC3, SEC61G, RNF121, NFKBIA, GMFG, NRN1, YME1L1, SHKBP1, YWHAQ, PTPN18, ALKBH6, CCNJ, CRABP2, TIMM21, RPS29, HINT2, GNAI3, HEXD, FUT8-AS1, ZCCHC2, EID1, CD28, CHRNB1, SLU7,
HSPB1, TPRN, ZNF260, DPH2, ZNF623, PTER, GFOD2, MYOZ1, RAB11A, PROC, NCMAP, ZNF594, HDC, HEATR5B, PTAFR, ZFAT-AS1, AK9, FADS3, PRKAB1, NUP62, THUMPD3, NUS1, HAUS2, ANXA4, STK10,
SYTL2, FGF17, ZNF48, PALLD, SLC38A1, DMTN, MRPL28, TTBK2, IL6R, LEMD3, NFS1, FAM174A, MORN4, HIPK3, GPR132, TDG, ADGRF3, MEAF6, TSNAXIP1, SHH, ZFP1, KRTAP17-1, DHDH, RNASEH2B, CCDC138,
DISP2, FOXK2, GBA3, SRP14, LRCH3, C6orf47, SLC38A9, GNAS-AS1, SDHAP3, L1CAM, CAPRIN1, UTP11, TAF15, FNDC1, LINC01144, TRIM7, SLC36A4, SLFNL1, ACAD11, SSR3, CYP2R1, CCDC152, RAB3GAP2, EIF4H, GLMN,
CCNH, PCGF5, USP30, METTL4, RANBP6, DYRK4, UNC5CL, ZNF700, RPF2, PPP1R7, BRSK1, SRCIN1, C8orf76, BSN, MVB12B, SKA3, LINC01559, DHTKD1, TTC12, TMTC4, TRPM7, NFIC, PEBP4, MSANTD3, DCAF8,
MSL3B, PIK3R6, BCORL1, SCARF2, ARL5B, TOLLIP, ARNT, PAIP2, RASSF4, UPK3B, FBXO24, NDUFA3, INO80C, ACYP2, RHOF, PEX7, EFL1, HPS1, DUSP4, SULF2, NCAPD3, FRAT2, LSM10, LAMTOR4, CHRNA2,
GOT1, LMBR1L, MMP9, SLC41A2, ELAC1, TRIM52, ZNF595, AIRIM, MGAT3, DAXX, SNHG6, TEX101, ATAD3B, GPAT3, ARMC9, TPMT, HIP1R, ERLIN1, LMNB1, ZNF302, NHERF2, WFS1, ZNF496, PGGT1B, ZNF774,
GGCT, EPOR, IGSF22, SNRPB, MLX, HRH4, SMARCB1, MAGEF1, FTH1, PBX4, RAB43, ZNF205, CD101, TOX4, SNX30, MED14, GSG1, NBPF3, GPATCH4, SLC8B1, LPCAT4, SHISA5, SCRN2, SUCLG2, EPM2A,
NUP58, UNC50, TANK, TBL1X, SLC25A44, RANBP10, NCOR1P1, HAX1, C9orf72, PVRIG, INIP, VPS50, CNPY3, PGLS, LMCD1, SLC67A2, ANP32E, PRR3, AP1S1, RAB35, CREM, GFER, SYT11, ORAI1, ARB2A,
MREG, TEP1, CHURC1, NFYB, SLC17A9, RBM27, SNHG32, PNKP, ZNF616, GLE1, WDR27, STAP2, CAB39L, CDK13, TSPAN13, HAUS3, RFK, CDCA4, ITGB5, EXOC4, COL11A2, MATCAP1, FOXN3-AS2, RBMS1, PLEKHM3,
MED7, RBM38, TXK, TEDC2, SFMBT2, PRDM11, NNT, ABLIM2, MGST3, MAEA, SGF29, LPAR5, RAB1A, VTI1B, WRNIP1, ZMIZ1-AS1, PSMC1, C8orf82, FBXL17, TNF, C9orf85, ARL16, ZNF81, ATF7IP, C2CD2L,
CCDC66, RCC1L, ZNF12, EIF1B, BLOC1S4, ZNF182, ZSWIM4, MYL4, HDGFL2, ARHGEF19, ECRG4, MRPL43, NUP42, PRSS22, NBPF14, KDM7A, CCDC124, TMEM14C, KLF10, KBTBD6, COX6B1, PTPRN, GRSF1, INO80E, OR4E2,
OXA1L, GAL, TBC1D19, USP21, ISLR2, LAMA4, FBXO25, CNOT12, GCLM, RNF122, BAG2, COLGALT1, TSHZ3, SLC6A6, MOGS, MOB3A, CUL2, TIAL1, CUL5, PSMB6, PFKFB4, SPINDOC, MAGT1, SOCS5, PANK4,
SLC35D1, MPHOSPH9, MED10, TNFRSF19, GRB2, CD69, UCHL5, SNORA59B, ANKRD13C-DT, ZNF304, STK24, SETDB1, SLC2A10, TINF2, ZNF419, B3GNT3, MTX3, RGS14, TIMM29, SLC35A2, SMAP2, FASTKD2, MDC1, DYNLL1, DHX15,
DNMT3A, FBRSL1, TMEM26, NCOR1, ZNF658, MYO1E, GDAP1, C17orf75, CLCN6, SPECC1L, TAF13, CPPED1, SSBP4, LYPLA2P1, AMACR, BIRC5, MRPS33, KRT2, ISY1, TLE2, KIAA1217, NDUFAF8, ALG5, ESRRA, APOBR,
RALGAPA1, AGR3, LENG9, TMEM121B, C1GALT1C1, CEP95, RGS19, MRPL11, KLHL32, SEC61A1, RPP14, HAGH, NEIL3, SIL1, GMDS, PURG, RTP5, NDUFB4, RFX2, INSIG2, ATG14, KBTBD3, SET, NOP53, TPK1,
SLC25A51, BMS1, ZNF410, NFRKB, ITPR2, PICALM, DYNLT1, ZNF44, FAM13A-AS1, ZNF235, NSD3, INHBC, RNF185, SNORD35B, EEF1AKMT2, FH, CHSY1, ZNF593, BRAT1, C6orf89, RPL6, RBM34, CINP, MIEF2, NBEAL2,
PSMB7, CCT6B, UBXN8, SGK1, NUP188, ZBTB3, WDR83OS, CSNK2A2, AP1M1, DTL, IGSF9, HHIPL2, HLF, YWHAE, ANTKMT, TUBG2, ACLY, NAP1L4, FBXO16, NPL, MDFI, LGALS2, RAB8B, CCDC15, PRMT2IP,
COX5A, PSMB10, CD27, LAMTOR5, NDUFC1, FAM20B, DISP3, SKP1, SYNGR1, IGFBP2, LRRC45, CLTC, SPCS3, ZNF671, IARS2, SHLD1, NTNG2, SPIN2B, ZNF138, ZNF689, FAM222A, FUT4, KIFAP3, SATB1, EFHC1,
PIK3CG, CCDC97, SUN2, RUBCNL, NANOS3, CC2D2B, TMEM65, C2orf76, AKAP9, PHOSPHO1, EEIG2, OAF, GLDC, TOP2B, AFF3, SIKE1, IDH3A, ZNF205-AS1, PITHD1, U2AF1L4, GSTM4, RBBP6, LYL1, ZNF185, SEC23A,
INPP5B, DPYD, EIF4G2, VILL, KIF21B, CA5BP1, ZNF143, ORMDL2, ID3, ZNF181, PDIA6, CTU2, PGM2L1, MORF4L1, RIMKLB, ZNF783, ARSB, TUBA4B, SLC10A3, TMEM128, INKA2, PTP4A2, HSBP1, NOC4L, TMEM254,
LYPLAL1, RNF170, RABIF, TMEM9B, INKA1, LARS1, ASAH1, TRIM65, BRAF, CCT3, LRRC8C, GPR3, GORASP2, PBX3, CUL4B, BECN1, EGFLAM, PROS1, MICALL2, MAPRE2, GPS1, PEX3, RASSF5, CSTF2, RNF40,
ZNF225, C1QTNF1, ALOX12B, KLHDC3, NCR2, TLN1, TFB2M, NUCB2, RCE1, TSLIG3C, TBKBP1, PNPLA7, LIN9, LMX1A, PHF23, MVP, VARS1, TRPT1, MEX3A, GJB1, IST1, C12orf76, SAXO4, RALGPS2, MRPS26,
GPR15LG, CLDN12, CABLES2, TRIM5, MRPL53, ANAPC11, NDUFS8, KAT5, IWS1, TRERF1, WDTC1, PSMD2, ALPP, TMPRSS13, KIZ, CCDC174, WASF1, MYH9, CYB5D2, SPTBN2, ZNF282, TNFRSF21, NQO1, ZFX, HMGB1,
DPP9, PPP2R5C, PGM5P2, BICD1, ZZZ3, LINC01102, DNAAF4, TCF7L2, HOXC10, RAD1, FAM193B, BHMT, SLC35F6, TSKU, METAP1D, MT3, GCN1, NR4A3, HDAC6, SPNS3, ODAD4, RPLP2, AGBL1, DEF8, PDE2A,
KTI12, NAIF1, SMARCAL1, PIK3IP1, TBC1D7, POLR1B, GNA12, CFAP45, SND1-IT1, AFTPH, TOB1, MYO5C, LMNB2, RABGAP1, ZCCHC10, GALNT9, PCIF1, KLC1, GTPBP1, LEMD2, TRAF3IP3, SDR39U1, LMAN2, MAST2, ZBED8L,
ZKSCAN8, MINDY4, GCLC, RORB, NPHP1, IPCEF1, ATF6, WDR73, ELP6, KRABD2, SLC5A9, CDKAL1, UBAP1, BNIP1, ZNF542P, FADS2, ZNF77, NEK1, CCN6, SNX15, ATAD2, FRMD8, DDX50, PYGM, CARD11,
RABGEF1P1, KMT5B, PRPF6, NOMO3, PTK6, REXO2, ZNF416, H2AC14, SRSF9, DERL1, TTK, PELI1, NXNL2, STING1, BBOF1, HDAC5, GPN3, TASOR2, XRCC5, B3GALNT2, PEX19, CD1A, AP5S1, MRPL24, AKAP8,
TP53BP2, LYSMD2, PPP2R5D, C1orf35, HAPSTR1, COA3, CCDC88C, CCNA2, CZIB, DROSHA, PAM, DMWD, HMGN4, NCF4, WDR6, ADSS2, TAC4, COX20, CYREN, PTGDS, KCTD13, ZNF283, SLC25A40, CARNMT1, DOP1B,
PLEKHA7, FGFBP3, ZSWIM1, MRPL38, RNF41, SQOR, PRPF18, RPL14, ERCC6, SCRIB, ZNF274, NLRP1, CPSF2, COX16, RPA3, WDR33, SLTM, GATAD2A, INTS3, TESPA1, KIAA2013, ASB7, PPAN, AASDH, MCU,
DENND1C, MAML1, YOD1, HBQ1, IRGQ, DMXL1, TBX19, ZBTB6, OSBPL9, LMTK2, MBOAT1, SUZ12, DDI2, CDC25A, BFSP1, HSPA12A, ANKRD18DP, DPP6, PLEKHA6, HTT, RPL7P4, ATP5F1D, ALG9, AKIRIN2, ZNF749,
LRRTM2, RINT1, RTCA, NET1, B3GALT4, HEG1, SINHCAF, EPS8L1, PARD6B, ATAT1, MMRN1, CCN4, ZNF337, MAP7D1, PLEKHA8, TBC1D8, KCNK15, KLF6, GFRA2, HHAT, ZBTB7A, TMEM179B, GRK5, ZFYVE21, TIPIN,
TANGO6, TASP1, KDM5B, MAGIX, DDX56, SNORD104, MC1R, MGAT4A, ZNF226, VPS11, FBRS, ATP2B4, POGLUT1, TGFBR3, TSPAN16, PDCD6IP, GMIP, C18orf32, CCDC93, CCDC82, DDRGK1, UBE3D, MPLKIP, GLCE, ANGEL1,
CASP6, CILK1, WASHC2A, HSPA9, WDR19, ITGA6, TUSC2, THAP3, POP7, DCBLD2, SLC29A2, SGSH, UPRT, CHRNA9, PPP2R1A, LNP1, ZNF267, RNF34, P4HB, MEGF8, SHOX2, ATF3, DENND4B, NPM1, GLOD4,
ANKRD13D, CLEC18C, GAPVD1, RAB4B, FUNDC2, TAOK3, HEY2, SAMD15, LRRC14, DNAJC8, GORAB, KLF2, ATP6V1F, PTGES2, MMUT, TPD52, FBXO22, MAP2K7, RPL17, WDR75, ZNF800, ZBTB35, ARL4C, COL23A1, SLC12A6,
MYO5A, OR4D1, ARMC1, NPBWR2, GMEB2, PAPOLG, LNPEP, HOXB7, NBPF1, BAD, URB1, PLA2G6, EFNB1, SIRPG, ANTXR2, LRP5L, IARS1, PPP2R2A, DNAJB14, H2AC12, SFT2D3, PTGR2, AK4, SELPLG, TSPYL1,
DUSP6, HNRNPH2, MOB1A, RPRD1B, STAU2, BIN2, SAP30, HEXA, AMIGO1, HSF2BP, PDP1, ATP5MF, GGACT, SGCA, IDH2, TRIM39, MARCHF8, CEP97, MNX1, ADGRL1, TSC1, PRB2, ELAC2, TRIM9, BCL2L2,
SPA17, TBC1D32, DNAAF10, HNRNPU, WDR5B, R3HCC1, ZNF286A, SLC32A1, ZNF561, RBM3, SYTL3, LNPK, PSMB5, MAP1LC3B2, KRABD3, STXBP3, SMYD5, CLASRP, SLITRK1, SLC22A11, LRRN3, ELK4, ABHD17A, ECD, AKAP8L,
SNRNP48, SECISBP2L, CASKIN2, PPIG, MED29, CDK4, ULK2, NSUN7, AXDND1, CLEC3B, CDAN1, NANOS1, PTPN6, MFSD12, RBBP5, VCL, PPT2, PRIM2, IAH1, ZNF675, TCAIM, AGFG2, SF1, LOC374443, CBY1,
ZNF777, MRPL39, RAP2A, KIF15, SLC25A5, SMG8, IRF5, MYCBPAP, TRAPPC12, RAPGEF1, ATP2C1, PSMD8, UBXN2A, ATOSB, BCLAF1, CSTF3, PCSK7, UBE2A, TRA2B, TAP2, TRIB1, DENND3, MIR1915HG, SH3BP1, TATDN2,
COQ3, KLRK1, SLC25A25, PLEKHF1, SMCR5, CD84, OR4B1, BCL9, GIMAP1, PCDH9, GPR107, LRRC70, SMARCD1, COMMD10, SYNGAP1, ZNF426, TOR1B, CNOT7, SARS1, SOST, AGPAT5, CACNA2D4, UPF3A, CREB1, WDR12,
IQGAP2, FBXO30, SNORD93, SF3B3, CTC1, FBXO3, HNRNPA3P1, SMCR8, NUDCD3, BTD, GTPBP8, TAF10, GK5, TMEM192, VAPB, EIF1AX, CHD4, DPY19L2P2, DOCK3, SSTR2, PDZD8, GNA15, SYK, VSX1, DMAC2L,
PRIM1, ARMC12, SRP68, NME1, GOT2, NPVF, FAU, ARID5A, MPV17L2, SLC35F5, FOXP4, IL18BP, MNT, SUSD4, NR2F6, TIGD5, LRRC24, STC2, ORMDL1, ERCC6L, FNBP4, TVP23B, ORC5, TELO2, S1PR1,
ZNF664, RAB11FIP5, NLRP6, NPRL3, ABCG1, CHN2, WDR55, FLT4, SWT1, KRI1, ZNF518B, APLP2, OIP5, OR5B21, RAB11FIP2, PPP1R15A, PDSS1, PHKG2, CASP12, CMPK2, GNAS, SNRNP27, SNX9, ANKEF1, CTNNA3,
ZNF460, FAF2, TRIM59, GDI2, ZDHHC24, VPS18, KDM2A, ITIH5, H2AZ1, RPL9, SETD5, SLIRP, AOAH, PARP6, TDRKH, TMED10, TBCB, ARFGEF1, CCDC14, PARL, MRPL45, SUN1, SNORA14B, COP1, EP400,
ARHGAP11A, PRPSAP1, IRF3, CEBPE, ZNF816, PPP1R16B, ATP5IF1, RAB3IP, ZNF292, CDCA2, PEX13, IL17RA, CCDC51, BMPR2, KAT8, COX4I2, EIF3G, POLA2, ANTXRL, ATIC, EIF3F, TYW5, TTC39C, MYO9B, MPHOSPH10,
SETD4, RPS6KA4, NCK1, MEX3B, SELENOT, EAF1, ZC3H11A, SPRYD4, SASS6, TMEM97, PEX16, ASNSD1, CD4, RGL2, FYTTD1, EIF2B2, MRPS23, CPAMD8, TRAM1, SIPA1L2, ALPL, ZNF823, LTB, ABI2, SLC68A1,
GATA4, ANKZF1, ARL14EP, NAXD, ASAP1, DEAF1, GP5, TMBIM6, ZNF398, LINC00999, WNT2B, UQCC1, EFR3A, RANBP3, ZBTB4, FAM120AOS, DUSP2, LST1, RAB21, ARHGAP25, DNAJC7, DYNC1H1, LY96, UCKL1, UXS1,
PLK3, SPAST, TRAPPC5, C1orf159, PIGY, SMURF2, NDC1, COMMD6, TYK2, KIF11, TBX21, ANKRD50, FAM111B, COPB1, CYB5A, LINC02870, POLD4, PPP6R1, HJV, PIGS, LYRM1, PPM1D, PMS2P1, JOSD2, LTN1,
CPA1, MRPS17, ENO1, DCTN2, ANKRD20A5P, MEMO1, DIPK2B, HOOK1, NINL, TTC13, FBLN7, VPS37B, SULT1B1, EXO5, CRYGN, TMED1, MSANTD2, SNAPC3, ZDHHC4, XPA, ITGB6, RAC1, RBSN, APC2, NOTCH4,
TTC24, CYP11A1, NPAS1, CTBP1, MAPKAPK5, RASGRP1, ZNF500, HMG20B, RNF149, ACP2, PLCL2, ANK1, LRP3, ST3GAL3, MDM2, FAM20C, PAK1IP1, LRRC61, DENND2D, SLC60A1, IQCE, NUP93, SKA1, HERC3, RGS1,
CCDC106, MAP3K4, POLE, TBC1D14, ZC3HAV1, VPS13C, GLIPR2, CYSTM1, MAPK13, DIPK2A, LPP, CCL18, GFOD3P, MON2, SLC25A45, RFX1, CACNA1I, PRSS1, LOC100134368, HEATR1, KATNBL1P6, TRMT11, COPS7B, NDUFS5, UBQLN1,
PABPC4, JAK1, PCDH1, DDX18, IGSF6, ZNF510, HAT1, TUBG1, PTPN23, HECTD1, SYNJ1, TTF1, OTOF, SIX5, NSUN3, SMIM3, GALT, AP4S1, MLLT1, CRLS1, GOLGA8B, RPUSD1, LRRC41, SNHG17, ANAPC16,
SP100, TPT1-AS1, PCNA, LAMTOR1, ARRDC3, ZNF518A, USP15, LATS1, SF3B5, DPM3, FAM8A1, CYP4F22, ANKRD54, TRIR, ELP5, JTB, SLC35B2, MLKL, MSTO2P, KIFC1, OBSCN, GJA5, PHF13, ZNF580, C12orf57,
PEX2, NELFE, UNC45A, GPR12, OR1D5, ZKSCAN3, ITGA4, GUSB, TPM3, VIRMA, PLEKHG2, WDR47, BET1, CCDC146, CDC25B, METTL9, FANCA, FBXL22, GJD3, COA8, ARL2, CPA6, SACS, GON4L, ESR2,
VWDE, DDA1, AP2M1, MYO1A, PODXL, COPS5, EPDR1, ZBTB5, MIF4GD, RAB6B, UBXN7, METTL22, RACK1, MTCH2, PIK3R4, TSPOAP1, CES2, RPS6KA3, PBK, TNKS, ARHGAP19, POC1B, SCAPER, OSTC, PPFIBP1,
ZNF821, PIGN, RAB10, RAD18, NCS1, SCARNA16, PLCG1, PRSS8, CACNG7, TP53BP1, MFGE8, PNMA3, ADD3, DAAM1, MRTO4, HPD, KCTD21, PICK1, HCST, TCF12, TYW1, NICN1, MPHOSPH6, CRBN, TTC33,
NUP98, CASP2, NUMB, ARID3B, PLEKHA2, TAF7, FIZ1, SEC24C, FOSL2, F2RL1, DENND1B, RAB7A, CHTF8, SIK1, RDM1, ZBTB14, RPF1, PPRC1, ZNF653, PYGO2, RBM22, LDHA, NSMCE1, ARMC10, GUF1,
MYOM2, JKAMP, POLDIP2, MOGAT1, BBIP1, LARGE2, H1-10, PSMC3IP, SSBP3, SFXN5, SEC61A2, ZNF583, NEDD9, PPA1, UBIAD1, SF3A3, COMMD1, GCSH, YKT6, CHD1L, CHMP7, RFWD3, EPHX3, RERE, NEK4,
DDX54, C1QTNF6, BBLN, TNFSF10, SEC16A, HS6ST1, GUK1, SLC35A1, PPP6R3, RHOU, PNISR, ARHGAP5, PXYLP1, ADAT1, ZMIZ2, CRKL, ALG13, ZC3H12D, ATP6V0A2, TCTA, PGBD5, INSR, UNC119, FAM241B, ZNF197,
CYTIP, USP54, CAND1, ZC3H12A, RFX7, ATAD5, LANCL2, TMF1, STX8, N4BP2L2, GLO1, RBL1, NXPH3, H4C4, IFT140, POLR3A, PLEKHG4, UBE2Q1, PCTP, SOD1, SLC14A1, MRPS31, ZNF589, SEMA4D, DNAJB1,
ILF3-DT, H4C1, WIZ, NHEJ1, HNRNPM, C20orf144, PDPR, IFT27, KCTD2, ARID1A, TPRA1, PTAR1, ZKSCAN5, ORC4, KCNA6, POLM, SMG9, LRRC20, XPOT, PMPCA, PKM, ZNF611, FLAD1, SLC37A1, MBTD1,
MARCHF6, PHLDA3, SRRM1, ZNF212, PSEN1, SLC25A35, H2AZ2, TOX2, SUPT3H, WIPF2, MIR9-1HG, SLC39A10, NETO2, DNAJB12, ZNF490, SPTAN1, SUSD1, FDPS, FNBP1, COQ2, RBM41, C20orf204, FLT3LG, DNAJC16, HNRNPA0,
AHDC1, NDUFA5, NRROS, REDIC1, ZSCAN23, MIA2, TMEM50A, SAP30BP, PIK3C3, SYNE1, ZNF395, HAAO, CDKL1, CDS2, DDX5, POLR1E, APTX, TPM3P9, HM13, GDPD5, SOCS7, DAGLB, METTL25B, MCCC2, CDH18,
RGCC, KHDC1, PLAAT4, SESN1, LINC00895, NR1D2, ZNF365, RTF2, EMB, DDB2, XPO7, IGBP1C, EGR3, INAVA, CUX2, ENTPD7, KIF1C, FGF9, BIRC3, PAICS, TFRC, SNORA84, CTSD, PDE9A, GABARAPL2,
TUBA4A, KLHDC9, GSE1, ABCF2, PRKCI, JUN, PLSCR1, ABHD14B, LRTM2, TNRC6C, PRDM4, SPATA21, UBE4B, SMARCAD1, SPRY2, SLC46A2, WASHC3, PPP1R35, TSEN34, MFAP1, LPXN, GPR157, ARG2, NDUFV3, ARFGAP2,
GADD45G, SMARCA4, MTREX, KHK, MRPL50, NOS3, SMG6, ARID4B, ERAP1, CCDC186, SFPQ, SGMS1, EIF4ENIF1, MCUB, ACAT2, TNRC18, AOX2P, AGAP1, AEBP2, TERT, RPUSD4, LOC154449, SLC44A1, CIPC, SAMD13,
RNFT1, ARHGAP9, PRXL2A, DDX19A, CEP41, SLC40A1, RFC3, ELOVL5, MYADML, YTHDF3, THOC5, ARF6, PTH2, LY6H, LGALS8, FRG1BP, BEGAIN, PLEKHG3, HDAC3, AP4B1, PFN3, HSD17B1, DCAF4, PTBP1, ATG2A,
RFC5, NAA35, DLAT, FKBP4, USF1, SSR2, MRPS15, NAA40, SCP2, UCP2, SMAD6, IQCB1, GRAP, ZNF586, RAD54L, NUDT9P1, UQCRC2, PPIL4, RIN3, FECH, QDPR, NUP214, GRK6, TRAF7, MYBL1,
FBLN2, ARFGEF2, ERP27, SLURP1, SUPT20H, ISL2, AVL9, CNIH4, IQUB, SLC47A1, ZNF605, BCKDHA, GPR101, MICAL1, DEPDC5, TXN2, MANF, VTA1, GRIN1, ZNF451, ERMARD, MIOS, TBCA, ATOSA, RAD51D,
RFESD, TCF4, SSX2IP, INTS5, CBLL1, CDHR1, NOL11, HES6, SSH2, KATNA1, CNIH1, TAB3, RBL2, ANXA2R, GMFB, CD9, PLRG1, EFCC1, WEE1, PIAS1, HBS1L, ACTG1, APPL2, FOXH1, THAP1,
INTS8, EHMT1, CAVIN1, GRPEL1, CARM1, LACTB, FDXR, MBTPS2, ZNF254, NDUFA9, NUDT13, ALG3, H2BC21, CXCL14, CNOT11, PNKD, ZNF789, MRPS25, GPR146, MYT1L, CPSF6, CNPY4, YIF1B, TRIM26, BNIP2,
RNF115, RNASET2, KATNBL1, PHF11, TENT4A, MBTPS1, FNTB, PI4K2A, SELENOK, ZNF480, SLC7A6OS, SCCPDH, SERF2, TMEM120B, CREBL2, OPA3, RPRD1A, INPP4A, ZBTB43, NEMF, YIPF5, PTOV1, GNS, TXNL1, ZNF384,
LOC606724, GDAP2, RTP3, SPG21, NOL4L, DGCR2, DTX1, CMTM6, RNASE12, UQCC2, CDC27, EPHB3, KCTD3, CCDC88B, CEBPZ, TSEN2, ZNF557, HINT1, CAGE1, EPB41L1, CAMSAP2, MARCHF7, VPS26A, PMCHL1, SLC25A27,
RANBP9, CCDC34, THBS2, HIF1AN, ZNF581, MAN2B2, KMT2D, KDM1A, CBX1, RAP1B, DUS4L, NAT9, MTO1, PLXNC1, ATXN3, C16orf46, CNNM2, KCNAB3, LUZP1, FSCN1, ELP4, CSNK1G1, ZHX3, CFAP77, LETMD1,
ARHGAP20, PAFAH1B1, NUP107, VPS36, VAMP1, ZNF786, TUBA1C, ADK, RASSF3, FAM3C, SART3, UBALD1, CIB1, INTS6L, PIM1, TEX9, MACROD1, ZNF350, U2AF1, EXD2, TNIP1, TMEM237, ENTPD6, SEC11A, SLC7A5P2,
RAPGEF2, TRAT1, RORA, RPS23, APRT, R3HCC1L, PPP1R13L, KIF5C, RNF216P1, ZC3H18, NEMP1, SFR1, TAP1, OLIG2, RPN2, SLC25A37, CHAF1A, PRKD3, MBP, MMGT1, ATP2A3, CC2D1B, PHC3, COQ10A, CCZ1B,
HUWE1, ABHD11, ZXDC, H2BC4, MACROH2A1, JADE1, PARP15, ZNF628, CYB561, ZNF833P, S100PBP, FUZ, RIOX2, FHL2, ATP1B1, SMPD4, STARD3, ENOX2, HNRNPR, OR2AG2, C16orf89, FOXJ2, UCK1, ZNF250, DPH6,
PRPF3, CX3CR1, NAGLU, SIN3A, IPO9, TMEM168, ARL2BP, PPP1R21, POLR1H, TUBB3, ACAD10, ATP5PO, AFAP1, PDGFRA, FAM135A, YAE1, UTP15, ESYT1, SIGLEC16, AP5Z1, TEX30, TM2D2, H4C3, PLD3, DCPS,
TAF1C, CD70, VSIR, RAB29, CSNK1A1, GEMIN8, ATG10, SDF4, JAM3, DGKH, GABPB2, GP6, PLK1, TMEM170B, TAOK2, RNF32, SBK1, RPS15A, LGALS1, AREL1, PCBD2, ZNF311, TNFRSF10D, RP9, SCAF8,
MANBA, ACADVL, RB1, LCN2, KLF5, PCED1B-AS1, ALLC, CAMKK2, NTMT1, ARL6IP5, CEP192, SLC16A6, NDUFA8, TYW2, GZMM, EIF4A1, TMEM184C, CRCP, NARF, RRAS2, TUT1, DOCK10, PPP2R5E, BBC3, RNF126,
EGR2, AGGF1, MLEC, ELOB, LIPA, CYTH1, USPL1, SAE1, MSH2, NDUFB8, ABCC5, FUNDC1, AFAP1L1, USP20, SHF, PDF, FDX1, ACYP1, EFCAB7, STRIP1, DNAJC3, MRPL34, RUSF1, MED12L, BCAP31,
SNTB1, SUGP2, SCLY, MYNN, OXNAD1, RNASEH2C, ACTR1B, RPP25L, LINC00160, SEC23B, CDCA7L, ITGAL, STRAP, LRPAP1, GADD45A, OTOP1, FBXL15, CTSO, OSBPL11, HSPA14, RING1, AGFG1, AMN, DDC, MRPL37,
ZNF652, DIAPH3, CSTPP1, MARS1, BTBD10, AUTS2, LUZP6, IL32, DDX10, POLD2, RAP1A, KIF14, CAMTA1, USP18, PMP22, LYSMD1, RFC4, BBS9, IFNGR1, DCTPP1, POLR2C, CFLAR, AZIN2, LLPH, CHML,
FKSG29, CD38, FAM199X, BTG4, WASHC5, RIPOR2, SAP130, CCT8, RPL38, ZPBP, CD53, UBE2E3, RAMAC, TRAPPC9, EHD1, SLC28A1, IRF2BP2, CCT7, ZNF232, BTN3A2, TEFM, MYT1L-AS1, STN1, TPX2, PSEN2,
SCP2D1, ODF2, RTCB, SNRPA1, ANKRD13B, OCIAD2, SNX2, GPCPD1, DYNLRB1, RNF111, SPTBN4, TRARG1, SLC35E1, TEKTIP1, MYL11, PCCB, MRM3, DYNC1I2, RAB22A, ZNF622, ARHGAP12, STARD13, LDHB, ATF2, KLF16,
GALNT1, RABGGTB, JMJD6, CELSR2, WDR7, FUCA1, KIF2C, COX8A, TARBP2, ATP6V1B2, NT5C, LIMK2, MEN1, CEP290, GPALPP1, LOC441666, NDUFS2, ETFDH, PKDCC, TAF9, TIMELESS, PTMA, FUBP3, PYCR2, CDH23,
LITAF, SEMA3A, ABHD18, ATXN2, SLC71A2, GPR174, CDK2AP2, CRTAC1, THAP5, TBC1D16, CCNE2, SEC61B, OR6S1, METTL17, SMAD2, CDCP1, UST, RNF6, DIO3OS, APBA2, FAM168B, CFAP43, TULP1, ARRDC4, USP32,
CEBPB, PTCHD3P1, FAN1, CCP110, PRDX6, MRPS30, TMEM160, DPF3, SACK1D, CD96, BAGE, HMGXB4, FIBP, RNF14, ANKRD12, H2BC13, ZNF18, TXNRD1, TNFRSF10A, SHFL, KNSTRN, KIF3B, RPP30, THYN1, HUNK,
PGBD1, PAX8-AS1, NAA15, ZNF331, CAMK1D, ETV1, OARD1, ATRN, ATP5ME, LRRC37BP1, PRF1, NCOR2, FASN, RAP1GAP, PRCC, IVD, KPTN, CALR3, SALL3, TRIM44, UMPS, POFUT3, ADH5, ZNF750, CD40LG,
SORL1, FNDC3B, RASGEF1A, SRF, TNPO1, ERLIN2, GNL3L, POLR3B, SLC30A2, DNAJC14, ITGB1, C10orf67, EDF1, ZSCAN18, GIMAP5, ATMIN, CHD9, EDRF1, EDEM1, FNDC3A, MYO1C, SRSF3, TMC5, KDELR1, ITM2A,
PRDM13, COL5A2, NEIL1, VPS51, CROCC, AKIP1, SRFBP1, MYLIP, CPNE5, NIPSNAP1, ZNF696, UCN3, WDR18, ACBD5, VEZF1, THAP7, ARHGAP21, ZNF559, RGS16, NIPAL3, SMIM30, VRK3, RPS15, MRPL46, CAPRIN2,
ARF4, JCAD, C18orf54, EPHA2, OSTF1, PGBD3, GRB7, KMT5A, SLC34A1, MCCC1, POLR2B, LINC01548, NRF1, TMEM218, SERPINH1, UBE4A, HPS6, TRIM14, MRPS2, TRPM1, FZR1, HARS2, KIAA0513, ZNF160, DNAJB8,
PDE6H, CFAP53, ZDHHC13, FANCI, TIMCCP1, SNX10, CPLX1, FGF19, DEDD2, SNHG7, ADA2, ATP13A1, KPNA3, LYRM7, P4HA1, GAS1, DTX3L, SMAD4, OAZ2, TCF19, ANKRD1, FAM174C, TMEM259, DYNLRB2, NASP,
PALM2AKAP2, RFXANK, KANSL1, RASSF1, UBALD2, PSMG3, MSANTD1, CHMP2B, RAMP3, CRACDL, ZNF3, POFUT4, SNN, SLC27A5, RUFY3, NDUFS4, NOM1, CCDC6, PRKRA, TRAPPC6B, SCFD1, PTGER4P2-CDK2AP2P2, ZFPM1, IKBKB, TOPORS,
POLB, CITED2, LGALS3, FBXO44, GLRX3, ZCCHC4, RAD51B, GPR137, POLR2K, WNK1, NEDD4, POFUT2, FABP2, TCP11L1, PPP1R13B, ETF1, ANAPC10, SELENOH, TMEM222, API5, BRF2, MED20, CERS4, MR1, CENPF,
TRIM16, IL12RB2, TUBA1B, PPP1R8, TMEM165, NECTIN3, HAR1B, DPP4, LAP3, FBF1, CENPE, MICU1, CFAP68, SF3B1, PILRB, HOOK2, TAF4B, ABRA, PPP1R12A, PPHLN1, PKMYT1, VOPP1, GPAA1, LINC03019, ROPN1L,
VSIG4, ELK3, RMND5B, DUSP18, ULK3, LRRN2, DBR1, EIF2S2, GBF1, KEAP1, DAGLA, ANG, RXRA, ZFP3, FCGR1CP, SCAMP4, EME2, TRIQK, LEO1, YBX1, RFLNB, RAE1, XKR7, JAK3, BCL2,
ABHD12, PLD4, TXNDC12, RMI2, CTNNB1, BACH2, FAM181B, CLCC1, SCARNA15, IFNAR2, LINS1, LINC02694, CCND2, G6PC3, KIAA0232, KLHDC2, RASGRP2, RAVER1, CFDP1, MBD2, AGPAT2, USB1, CEP70, RABEPK, TECPR1,
PIBF1, RNF123, PRR35, KDM8, CRTAP, CHD7, SRSF6, GBA1LP, SH3BGRL3, SEH1L, SPRING1, SPAG8, OS9, YJU2, CPT2, FASTKD4, RCOR3, KRCC1, DDX1, LRGUK, IFI16, VPS13D, TSPAN4, EVL, TMEM88,
ALS2, SVIL, KPNA2, ARRDC2, PITPNB, SEMA7A, FAM110D, CARNS1, KCNC4, MRE11, TUG1, DHRS1, ABHD3, TOMM7, TAF4, CEP135, VAMP2, OGFOD2, MICAL2, FIP1L1, ATF4, TMEM125, OSR2, CCDC180, TMEM161B,
SNHG29, FLCN, BTG1, PIK3CA, TFAP2E, LGTN, SMIM11, MCM3, HSP90AA1, EIF4EBP3, DPYSL5, TIMM17A, IQSEC1, FBXW5, MED4, PPP4R2, SLC61A1, ABCA11P, GRHL3, CCDC150, IL16, EXOSC8, USP36, REXO1, KHDC4,
NFIA, WDR59, XRRA1, ACKR3, IGSF9B, PRORP, COX6C, KDM4A, LBHD1, SFI1, PPAN-P2RY11, DIP2B, SRP54, IL17D, SNORD23, ATP6V1E1, CHRNA1, UQCRQ, IFRD2, ZBTB41, LRRC37B, NFX1, DPP3, CCNB1IP1, INTS14,
FLI1, ZUP1, UBE2Q2, PDHA1, TRIM37, OSR1, CYFIP2, RAB1B, YWHAH, DBP, RNF20, PMEPA1, DHRS13, ERMN, PLPP6, HEPN1, NLK, SLC16A1, NANP, LIG3, CROCCP3, PLCG2, FHL5, ENOPH1, DAPK3,
CACNA1E, YY1, ZNF445, KMT2B, ZWINT, NOC3L, ACAP2, ABCF3, ACD, RCCD1, TGFBR2, LINC00471, ZNF8, ATP5MJ, TEX10, ACTB, ACTR5, GOSR1, STK35, ADGRG3, PTBP3, DNAJC11, CLDN14, STT3B, WDR11,
SLC35B3, CP, TPRG1L, GEN1, CFAP210, KHNYN, ZNF320, JAKMIP1, ZNF668, ZNF165, ARL13B, ZBTB7B, VN1R10P, AMDHD1, SLC25A1, GZMB, OPA1, POFUT1, EPHB6, SPRTN, CXCR4, CCNG1, RHD, NANOS2, MON1A,
KLHL26, H3-3B, ARMC5, EBP, SUMF1, SRRM3, NRAS, ARGLU1, PABIR1, PUF60, LINC00623, GET3, GFM1, VMP1, ZNF341, HMBOX1, KLHL35, STYXL2, FAM156A, LAX1, GRK2, RNF139, PSME3IP1, HNRNPK, PYROXD1,
RAB11FIP4, CDC42, SLC25A4, OSM, TGM6, COX14, CDK5RAP3, IGFLR1, TPP2, ZRANB2, MMP17, AP1S3, USP48, IFNG, SIRPA, FKBP14, CCDC24, SRPK1, LRIG1, SH3TC1, PPM1H, NDUFAF3, KPNA4, RGL4, TANGO2,
ARMC7, TMEM154, CHD1, SLC25A28, UVSSA, CALM1, MILR1, NDRG1, GPX4, PKD2L2, TAF5, SLC4A1, HMG20A, VDAC3, EFNA1, PHC1, SLC6A19, FANCE, RPL13A, NUP155, C2CD5, STMN1, D2HGDH, FCGBP, PIDD1,
CKLF, HMGN2, MCF2L2, NFATC2, AUH, IFI27L1, LUC7L3, ZNF682, CRMP1, VCPKMT, ISOC2, PUSL1, TNFSF14, GNAO1, ADISSP, APOL6, ZNF382, CEP20, NIP7, ANXA2R-AS1, TRAIP, PRIMPOL, MLF2, CHAMP1, IL3,
TTC9C, NUP43, ZNF473, MAX, GNPAT, AKTIP, KATNAL2, PDCL, CDK16, FLII, MGRN1, NBR1, HECTD3, HACL2, FOXRED2, WDR36, H4C6, TAPBP, E2F3, GPIHBP1, LYZL4, RAB14, BAHCC1, GNL1, RXFP4,
BRIP1, WDR88, SUMO2, APH1B, ANXA11, DUSP1, PDHB, TMEM39A, MYOM1, RALGAPB, IL26, RPS6KA5, FEM1B, CTNNBIP1, ANKDD1A, BCAP29, CCDC171, STEEP1, RPL31, NECAP1, TTC5, HOXB4, CDIPTOSP, LAT, PARP1,
SIRT6, GLIPR1L2, GREM2, AK3, DPP8, NOTUM, IDNK, SPECC1, ANXA6, FZD1, IP6K1, CCDC141, SETD9, MTHFS, RCSD1, KAT2A, DIDO1, AP1G2, VSIG10, ZBTB12, CEP63, KCNC3, TMEM68, DICER1-AS1, CATSPER3,
ICAM3, SNIP1, TFAM, UQCC6, BDNF-AS, RELT, MTURN, FNDC11, IFFO2, DNAJC19, ACSBG2, WBP1L, USP40, TM2D1, NAT1, RPS11, ZNF32, DGCR6L, TRAF4, CCR10, SORD, PHAF1, PPP4R3A, VPREB1, DLD,
IDH3B, CEP43, PTP4A1, WASH2P, ENO2, CHD3, TOR1AIP1, GOSR2, CLPB, IPPK, SSRP1, FYCO1, SMIM12, PRRC2A, H2AC17, MRPL58, ITPA, TSSK3, PLVAP, ABCD4, ARID2, MCRS1, COMMD5, CDC7, LINC01881,
NOL7, WBP4, ATP6V0A1, PDSS2, STUB1, STK40, PNPT1, NEDD1, GYPC, RHOT2, DGCR8, SH2D2A, KDM5C, GFUS, NUP85, ARL6IP1, SEL1L3, RAD23B, ANP32B, NCBP2, BBS1, TRAPPC2L, RPS19BP1, CHMP4A, LASP1
